iZ_1308: Cofactor and Prosthetic Group Biosynthesis (part 2 of 2)
Organism: Escherichia coli O157:H7 str. EDL933
228 reactions and 180 genes.

reaction | equation | compartment | EC | gene rule | PMID
Uroporphyrinogen decarboxylase (uroporphyrinogen III) | 4 H+ + Uroporphyrinogen III => 4 CO2 + Coproporphyrinogen III | cytosol | 4.1.1.37 | hemE [Z5572] | -
Coproporphyrinogen oxidase (O2 required) | Coproporphyrinogen III + 2 H+ + O2 => 2 CO2 + 2 H2O + Protoporphyrinogen IX | cytosol | 1.3.3.3 | hemF [Z3701] | -
Protoporphyrinogen oxidase (aerobic) | 1.5 O2 + Protoporphyrinogen IX => 3 H2O + Protoporphyrin | cytosol | 1.3.3.4 | hemG [Z5372] | -
Protoporphyrinogen oxidase (anaerobic) | 3 Fumarate + Protoporphyrinogen IX => Protoporphyrin + 3 Succinate | cytosol | 1.3.3.4 | hemG [Z5372] | -
Oxygen Independent coproporphyrinogen-III oxidase | 2 S-Adenosyl-L-methionine + Coproporphyrinogen III => 2 CO2 + 2 5'-Deoxyadenosine + 2 L-Methionine + Protoporphyrinogen IX | cytosol | 1.3.98.3, 1.3.99.22 | hemN [Z5403] | -
O-Phospho-4-hydroxy-L-threonine:2-oxoglutarate aminotransferase | L-Glutamate + 2-Oxo-3-hydroxy-4-phosphobutanoate <=> 2-Oxoglutarate + O-Phospho-4-hydroxy-L-threonine | cytosol | 2.6.1.52 | serC [Z1253] | -
2-succinyl-5-enolpyruvyl-6-hydroxy-3-cyclohexene-1-carboxylate synthase | 2-Oxoglutarate + H+ + Isochorismate => 2-succinyl-5-enolpyruvyl-6-hydroxy-3-cyclohexene-1-carboxylate + CO2 | cytosol | 2.2.1.9 | menD [Z3524] | -
2-succinyl-6-hydroxy-2,4-cyclohexadiene 1-carboxylate synthase | 2-succinyl-5-enolpyruvyl-6-hydroxy-3-cyclohexene-1-carboxylate => 2-Succinyl-6-hydroxy-2,4-cyclohexadiene-1-carboxylate + Pyruvate | cytosol | 4.2.99.20 | yfbB [Z3523] | -
O-succinylbenzoate-CoA synthase | 2-Succinyl-6-hydroxy-2,4-cyclohexadiene-1-carboxylate => H2O + O-Succinylbenzoate | cytosol | 4.2.1.113 | menC [Z3521] | -
O-succinylbenzoate-CoA ligase | ATP + CoA + O-Succinylbenzoate => AMP + Diphosphate + O-Succinylbenzoyl-CoA | cytosol | 6.2.1.26 | menE [Z3520] | -
1,4-dihydroxy-2-napthoyl-CoA synthase | H+ + O-Succinylbenzoyl-CoA => 1,4-dihydroxy-2-napthoyl-CoA + H2O | cytosol | - | menB [Z3522] | -
1,4-dihydroxy-2-napthoyl-CoA thioesterase | 1,4-dihydroxy-2-napthoyl-CoA + H2O => CoA + 1,4-Dihydroxy-2-naphthoate + H+ | cytosol | - | ybgC [Z0904] | -
Naphthoate synthase | O-Succinylbenzoyl-CoA => CoA + 1,4-Dihydroxy-2-naphthoate | cytosol | 4.1.3.36 | menB [Z3522] | -
4-Hydroxy-L-threonine synthase | H2O + O-Phospho-4-hydroxy-L-threonine => 4-Hydroxy-L-threonine + Phosphate | cytosol | 4.2.3.1 | thrC [Z0004] | -
4-Hydroxy-L-threonine kinase | 4-Hydroxy-L-threonine + ATP => ADP + H+ + O-Phospho-4-hydroxy-L-threonine | cytosol | 2.7.1 | thrB [Z0003] | -
Aspartate 1-decarboxylase | L-Aspartate + H+ => Beta-Alanine + CO2 | cytosol | 4.1.1.15, 4.1.1.11 | panD [Z0142] | -
Pantothenate synthase | Beta-Alanine + ATP + (R)-Pantoate => AMP + H+ + (R)-Pantothenate + Diphosphate | cytosol | 6.3.2.1 | panC [Z0144] | -
Pantothenate kinase | ATP + (R)-Pantothenate => D-4'-Phosphopantothenate + ADP + H+ | cytosol | 2.7.1.33 | coaA [Z5545] | -
Phosphopantothenate-cysteine ligase | D-4'-Phosphopantothenate + CTP + L-Cysteine => N-((R)-4-Phosphopantothenoyl)-L-cysteine + CMP + H+ + Diphosphate | cytosol | 6.3.2.5 | dfp [Z5063] | -
Phosphopantothenoylcysteine decarboxylase | N-((R)-4-Phosphopantothenoyl)-L-cysteine + H+ => CO2 + Pantetheine 4'-phosphate | cytosol | 4.1.1.36 | dfp [Z5063] | -
Pantetheine-phosphate adenylyltransferase | ATP + H+ + Pantetheine 4'-phosphate => Dephospho-CoA + Diphosphate | cytosol | 2.7.7.3 | kdtB [Z5058] | -
Dephospho-CoA kinase | ATP + Dephospho-CoA => ADP + CoA + H+ | cytosol | 2.7.1.24 | yacE [Z0113] | -
Triphosphoribosyl-dephospho-CoA synthase | ATP + Dephospho-CoA => 2'-(5''-triphosphoribosyl)-3'-dephospho-CoA + Adenine | cytosol | 2.4.2.52 | citG [Z0757] | -
L-aspartate oxidase | L-Aspartate + Ubiquinone-8 => H+ + Iminoaspartate + Ubiquinol-8 | cytosol | - | nadB [Z3856] | -
Quinolinate synthase | Dihydroxyacetone phosphate + Iminoaspartate => 2 H2O + Phosphate + Quinolinate | cytosol | 2.5.1.72 | nadA [Z0919] | -
Nicotinate-nucleotide diphosphorylase (carboxylating) | 2 H+ + 5-Phospho-alpha-D-ribose 1-diphosphate + Quinolinate => CO2 + Nicotinate D-ribonucleotide + Diphosphate | cytosol | 2.4.2.19 | nadC [Z0119] | -
Nicotinate-nucleotide dimethylbenzimidazole phosphoribosyltransferase | 5,6-Dimethylbenzimidazole + Nicotinate D-ribonucleotide => N1-(5-Phospho-alpha-D-ribosyl)-5,6-dimethylbenzimidazole + H+ + Nicotinate | cytosol | 2.4.2.21 | cobT [Z3151] | -
Alpha-ribazole 5-phosphate phosphatase | N1-(5-Phospho-alpha-D-ribosyl)-5,6-dimethylbenzimidazole + H2O => Phosphate + N1-(alpha-D-ribosyl)-5,6-dimethylbenzimidazole | cytosol | 3.1.3.73 | phpB [Z0785] | -
Adenosylcobalamin 5'-phosphate synthase | Adenosine-GDP-cobinamide + N1-(alpha-D-ribosyl)-5,6-dimethylbenzimidazole => Adenosylcobalamin + GMP + H+ | cytosol | 2.7.8.26 | cobS [Z3152] | -
Cob(I)alamin adenosyltransferase | ATP + Cob(I)alamin + H+ <=> Adenosylcobalamin + Inorganic triphosphate | cytosol | 2.5.1.17 | btuR [Z2540] | -
Cobinamide adenyltransferase | ATP + Cobinamide + H+ <=> Adenosyl cobinamide + Inorganic triphosphate | cytosol | 2.5.1.17 | btuR [Z2540] | -
Adenosyl cobinamide kinase | Adenosyl cobinamide + ATP => Adenosyl cobinamide phosphate + ADP + H+ | cytosol | 2.7.1.156 | cobU [Z3153] | -
Adenosyl cobinamide phosphate guanyltransferase | Adenosyl cobinamide phosphate + GTP + H+ => Adenosine-GDP-cobinamide + Diphosphate | cytosol | 2.7.7.62 | cobU [Z3153] | -
Adenosylcobalamin phosphate synthase | N1-(5-Phospho-alpha-D-ribosyl)-5,6-dimethylbenzimidazole + Adenosine-GDP-cobinamide => Adenosylcobalamin-phosphate + GMP + H+ | cytosol | - | cobS [Z3152] | -
Adenosylcobalamin phosphate phosphatase | Adenosylcobalamin-phosphate [cytosol] + H2O [periplasm] => Adenosylcobalamin [cytosol] + Phosphate [periplasm] | several | - | phpB [Z0785] | -
Nicotinic acid mononucleotide pyrophosphorylase | ATP + H2O + Nicotinate + 5-Phospho-alpha-D-ribose 1-diphosphate => ADP + Nicotinate D-ribonucleotide + Phosphate + Diphosphate | cytosol | 6.3.4.21 | pncB [Z1279] | -
L-aspartate oxidase | L-Aspartate + Menaquinone 8 => H+ + Iminoaspartate + Menaquinol 8 | cytosol | - | nadB [Z3856] | -
L-aspartate oxidase | L-Aspartate + Fumarate => H+ + Iminoaspartate + Succinate | cytosol | 1.5.99 | nadB [Z3856] | -
L-aspartate oxidase | L-Aspartate + O2 => Hydrogen peroxide + H+ + Iminoaspartate | cytosol | 1.4.3.16 | nadB [Z3856] | -
Chorismate pyruvate lyase | Chorismate => 4-Hydroxybenzoate + Pyruvate | cytosol | 4.1.3.40 | ubiC [Z5638] | -
4-amino-2-methyl-5-phosphomethylpyrimidine synthetase | 5-amino-1-(5-phospho-D-ribosyl)imidazole + H2O + NAD+ => 4-Amino-2-methyl-5-phosphomethylpyrimidine + 2 Formate + 3 H+ + NADH | cytosol | - | thiC [Z5569] | -
Phosphomethylpyrimidine kinase | 4-Amino-2-methyl-5-phosphomethylpyrimidine + ATP => 2-Methyl-4-amino-5-hydroxymethylpyrimidine diphosphate + ADP | cytosol | 2.7.4.7 | thiD [Z3267] | -
2-Methyl-4-amino-5-hydroxymethylpyrimidine diphosphatase | 2-Methyl-4-amino-5-hydroxymethylpyrimidine diphosphate + H2O => 4-Amino-2-methyl-5-phosphomethylpyrimidine + H+ + Phosphate | cytosol | - | cof [Z0553] or Z1863 | -
Cyclic pyranopterin monophosphate synthase | GTP + H2O => Cyclic pyranopterin monophosphate + Diphosphate | cytosol | 4.1.99.18 | moaA [Z1000] and moaC [Z1002] | -
3,4-Dihydroxy-2-butanone-4-phosphate synthase | D-Ribulose 5-phosphate => 3,4-dihydroxy-2-butanone 4-phosphate + Formate + H+ | cytosol | 4.1.99.12 | ribB [Z4399] | -
Riboflavin synthase | 4-(1-D-Ribitylamino)-5-aminouracil + 3,4-dihydroxy-2-butanone 4-phosphate => 6,7-Dimethyl-8-(1-D-ribityl)lumazine + 2 H2O + Phosphate | cytosol | 2.5.1.9, 2.5.1.78 | ribE [Z2688] | -
Riboflavin synthase | 2 6,7-Dimethyl-8-(1-D-ribityl)lumazine => 4-(1-D-Ribitylamino)-5-aminouracil + Riboflavin | cytosol | 2.5.1.9 | Z0516 | -
Flavin reductase | H+ + NADPH + Riboflavin => NADP+ + Reduced riboflavin | cytosol | 1.5.1.41, 1.5.1.30 | ubiB [Z5365] or (cysI [Z4073] and cysJ [Z4074]) | -
Flavin reductase (NAD) | H+ + NADH + Riboflavin => NAD+ + Reduced riboflavin | cytosol | 1.5.1.41, 1.5.1.36 | ubiB [Z5365] | -
Riboflavin kinase | ATP + Riboflavin => ADP + FMN + H+ | cytosol | 2.7.1.26 | ribF [Z0029] | -
FMN adenylyltransferase | ATP + FMN + H+ => FAD + Diphosphate | cytosol | 2.7.7.2 | ribF [Z0029] | -
FMN reductase | FMN + H+ + NADH => Reduced FMN + NAD+ | cytosol | 1.5.1.41, 1.5.1.42, 1.5.1.36, 1.5.1.39, 1.5.1.- | ycbP [Z1285] or ubiB [Z5365] | -
FMN reductase | FMN + H+ + NADPH => Reduced FMN + NADP+ | cytosol | 1.5.1.38, 1.5.1.39, 1.5.1.- | ubiB [Z5365] or ycbP [Z1285] or (cysI [Z4073] and cysJ [Z4074]) | -
2,3-dihydroxybenzoylserine hydrolase | 2,3-dihydroxybenzoylserine + H2O => 2,3-Dihydroxybenzoate + L-Serine | cytosol | - | - | -
2,3-dihydro-2,3-dihydroxybenzoate dehydrogenase | 2,3-Dihydro-2,3-dihydroxybenzoate + NAD+ <=> 2,3-Dihydroxybenzoate + H+ + NADH | cytosol | 1.3.1.28 | entA [Z0738] | -
2,3-dihydroxybenzoate adenylate synthase | 2,3-Dihydroxybenzoate + ATP + H+ => (2,3-Dihydroxybenzoyl)adenylate + Diphosphate | cytosol | 2.7.7.58 | entE [Z0736] | -
Enterochelin synthase | 3 (2,3-Dihydroxybenzoyl)adenylate + 3 L-seryl-AMP => 6 AMP + Enterochelin + 9 H+ | cytosol | - | entD [Z0723] | -
(L-seryl)adenylate synthase | ATP + H+ + L-Serine <=> Diphosphate + L-seryl-AMP | cytosol | - | entF [Z0727] | -
1-Deoxy-D-xylulose kinase | ATP + 1-deoxy-D-xylulose => ADP + 1-deoxy-D-xylulose 5-phosphate + H+ | cytosol | 2.7.1 | xylB [Z4989] | -
Erythrose 4-phosphate dehydrogenase | D-Erythrose 4-phosphate + H2O + NAD+ <=> 4-Phospho-D-erythronate + 2 H+ + NADH | cytosol | 1.2.1.72 | epd [Z4266] or gapA [Z2818] | -
Erythronate 4-phosphate (4per) dehydrogenase | 4-Phospho-D-erythronate + NAD+ <=> H+ + NADH + 2-Oxo-3-hydroxy-4-phosphobutanoate | cytosol | 1.1.1.290 | pdxB [Z3582] | -
FAD reductase | FAD + H+ + NADH => FADH2 + NAD+ | cytosol | 1.5.1.37, 1.5.1.36, 1.5.1.45 | ubiB [Z5365] | -
FAD reductase | FAD + H+ + NADPH => FADH2 + NADP+ | cytosol | 1.5.1.45, 1.5.1.30 | cysI [Z4073] and cysJ [Z4074] | -
Glutathione hydralase (periplasmic) | Reduced glutathione + H2O => Cys Gly + L-Glutamate | periplasm | 3.4.19.13 | ggt [Z4813] | -
GTP cyclohydrolase I | GTP + H2O => 2-Amino-4-hydroxy-6-(erythro-1,2,3-trihydroxypropyl)dihydropteridine triphosphate + Formate + H+ | cytosol | 3.5.4.16 | folE [Z3409] | -
6-carboxy-5,6,7,8-tetrahydropterin synthase | 2-Amino-4-hydroxy-6-(erythro-1,2,3-trihydroxypropyl)dihydropteridine triphosphate + H2O => Acetaldehyde + 6-carboxy-5,6,7,8-tetrahydropterin + H+ + Inorganic triphosphate | cytosol | 4.1.2.50 | ygcM [Z4075] | -
7-deaza-7-carboxyguanine synthase | 6-carboxy-5,6,7,8-tetrahydropterin + H+ => 7-deaza-7-carboxyguanine + Ammonium | cytosol | 4.3.99.3 | - | -
7-cyano-7-carbaguanine synthase | ATP + 7-deaza-7-carboxyguanine + Ammonium => ADP + H2O + H+ + Phosphate + 7-cyano-7-carbaguanine | cytosol | 6.3.4.20 | ybaX [Z0551] | -
7-cyano-7-deazaguanine reductase | 3 H+ + 2 NADPH + 7-cyano-7-carbaguanine => 2 NADP+ + 7-aminomethyl-7-deazaguanine | cytosol | 1.7.1.13 | yqcD [Z4111] | -
Dihydroneopterin triphosphate pyrophosphatase | 2-Amino-4-hydroxy-6-(erythro-1,2,3-trihydroxypropyl)dihydropteridine triphosphate + H2O => Dihydroneopterin monophosphate + H+ + Diphosphate | cytosol | 3.6.1.67 | mutT [Z0109] or Z2917 | -
Dihydroneopterin monophosphate dephosphorylase | Dihydroneopterin monophosphate + H2O => Dihydroneopterin + Phosphate | cytosol | 3.6.1.- | - | -
Dihydroneopterin aldolase reversible | Dihydroneopterin <=> 6-hydroxymethyl dihydropterin + Glycolaldehyde | cytosol | 4.1.2.25 | ygiG [Z4411] | -
6-hydroxymethyl-dihydropterin pyrophosphokinase | 6-hydroxymethyl dihydropterin + ATP => 6-hydroxymethyl-dihydropterin pyrophosphate + AMP + H+ | cytosol | 2.7.6.3 | folK [Z0153] | -
Dihydroneopterin epimerase | Dihydroneopterin <=> Dihydromonapterin | cytosol | - | ygiG [Z4411] | -
Dihydromonapterin reductase | Dihydromonapterin + H+ + NADPH => NADP+ + Tetrahydromonapterin | cytosol | - | ydgB [Z2606] | -
Dihydroneopterin triphosphate 2'-epimerase | 2-Amino-4-hydroxy-6-(erythro-1,2,3-trihydroxypropyl)dihydropteridine triphosphate <=> Dihydromonapterin-triphosphate | cytosol | 5.1.99. | folX [Z3565] | -
GTP cyclohydrolase II (25drapp) | GTP + 3 H2O => 2,5-Diamino-6-(ribosylamino)-4-(3H)-pyrimidinone 5'-phosphate + Formate + 2 H+ + Diphosphate | cytosol | 3.5.4.25 | ribA [Z2531] | -
Diaminohydroxyphosphoribosylaminopryrimidine deaminase (25drapp) | 2,5-Diamino-6-(ribosylamino)-4-(3H)-pyrimidinone 5'-phosphate + H2O + H+ => 5-Amino-6-(5'-phosphoribosylamino)uracil + Ammonium | cytosol | 3.5.4.26 | ribD [Z0515] | -
5-amino-6-(5-phosphoribosylamino)uracil reductase | 5-Amino-6-(5'-phosphoribosylamino)uracil + H+ + NADPH => 5-Amino-6-(5'-phosphoribitylamino)uracil + NADP+ | cytosol | 1.1.1.193 | ribD [Z0515] | -
Pyrimidine phosphatase | 5-Amino-6-(5'-phosphoribitylamino)uracil + H2O => 4-(1-D-Ribitylamino)-5-aminouracil + Phosphate | cytosol | 3.1.3.104, 3.1.3.- | - | -
GTP diphosphokinase | ATP + GTP => AMP + Guanosine 3'-diphosphate 5'-triphosphate + H+ | cytosol | 2.7.6.5 | relA [Z4099] | -
Guanosine-5'-triphosphate,3'-diphosphate diphosphatase | Guanosine 3'-diphosphate 5'-triphosphate + H2O => H+ + Phosphate + Guanosine 3',5'-bis(diphosphate) | cytosol | 3.6.1.40, 3.6.1.11 | gppA [Z5289] | -
Guanosine-3',5'-bis(diphosphate) 3'-diphosphatase | H2O + Guanosine 3',5'-bis(diphosphate) => GDP + Diphosphate | cytosol | 3.1.7.2 | spoT [Z5076] | -
Guanosine 3'-diphosphate 5'-triphosphate 3'-diphosphatase | Guanosine 3'-diphosphate 5'-triphosphate + H2O => GTP + Diphosphate | cytosol | 3.1.7.2 | spoT [Z5076] | -
Hydroxyethylthiazole kinase | 4-Methyl-5-(2-hydroxyethyl)-thiazole + ATP => 4-Methyl-5-(2-phosphoethyl)-thiazole + ADP + H+ | cytosol | 2.7.1.50 | thiM [Z3268] | -
Hydroxymethylpyrimidine kinase (ATP) | 4-Amino-5-hydroxymethyl-2-methylpyrimidine + ATP => 4-Amino-2-methyl-5-phosphomethylpyrimidine + ADP + H+ | cytosol | 2.7.1.49 | thiD [Z3267] or pdxK [Z3684] | -
Isochorismate synthase | Chorismate <=> Isochorismate | cytosol | 5.4.4.2 | menF [Z3525] | -
Isochorismatase | H2O + Isochorismate => 2,3-Dihydro-2,3-dihydroxybenzoate + Pyruvate | cytosol | 3.3.2.1 | entB [Z0737] | -
Isochorismate synthase | Chorismate => Isochorismate | cytosol | 5.4.4.2 | entC [Z0735] | -
Lipoate-ATP adenylate transferase | ATP + Lipoate => Lipoyl-AMP + Diphosphate | cytosol | 6.3.1.20, 2.7.7.63 | Z5988 | -
Lipoyl-adenylate protein ligase | Lipoyl-AMP => AMP + Lipoate (protein bound) | cytosol | - | Z5988 | -
Lipoyl(octanoyl) transferase | H+ + Octanoyl-ACP (n-C8:0ACP) => Acyl carrier protein + Octanoate (protein bound) | cytosol | - | lipB [Z0775] | -
GDP diphosphokinase | ATP + GDP => AMP + H+ + Guanosine 3',5'-bis(diphosphate) | cytosol | 2.7.6.5 | relA [Z4099] or spoT [Z5076] | -
Malonyl-CoA methyltransferase | S-Adenosyl-L-methionine + Malonyl CoA => S-Adenosyl-L-homocysteine + Malonyl-CoA methyl ester | cytosol | - | bioC [Z0996] | -
3-Oxo-glutaryl-[ACP] methyl ester synthase | H+ + Malonyl-[acyl-carrier protein] + Malonyl-CoA methyl ester => CO2 + CoA + 3-Oxo-glutaryl-[acyl-carrier protein] methyl ester | cytosol | - | fabH [Z1730] | -
3-Oxo-glutaryl-[ACP] methyl ester reductase | H+ + NADPH + 3-Oxo-glutaryl-[acyl-carrier protein] methyl ester => 3-Hydroxyglutaryl-[acyl-carrier protein] methyl ester + NADP+ | cytosol | - | fabG [Z1732] | -
3-Oxo-glutaryl-[ACP] methyl ester dehydratase | 3-Hydroxyglutaryl-[acyl-carrier protein] methyl ester => Enoylglutaryl-[acyl-carrier protein] methyl ester + H2O | cytosol | 4.2.1.59 | fabZ [Z0192] | -
Enoylglutaryl-[ACP] methyl ester reductase | Enoylglutaryl-[acyl-carrier protein] methyl ester + H+ + NADPH => Glutaryl-[acyl-carrier protein] methyl ester + NADP+ | cytosol | 1.3.1.10 | fabI [Z2512] | -
3-Oxo-pimeloyl-[ACP] methyl ester synthase | Glutaryl-[acyl-carrier protein] methyl ester + H+ + Malonyl-[acyl-carrier protein] => Acyl carrier protein + CO2 + 3-Oxo-pimeloyl-[acyl-carrier protein] methyl ester | cytosol | - | fabB [Z3586] | -
3-Oxo-pimeloyl-[ACP] methyl ester reductase | H+ + NADPH + 3-Oxo-pimeloyl-[acyl-carrier protein] methyl ester => 3-Hydroxypimeloyl-[acyl-carrier protein] methyl ester + NADP+ | cytosol | - | fabG [Z1732] | -
3-Oxo-pimeloyl-[ACP] methyl ester dehydratase | 3-Hydroxypimeloyl-[acyl-carrier protein] methyl ester => Enoylpimeloyl-[acyl-carrier protein] methyl ester + H2O | cytosol | 4.2.1.59 | fabZ [Z0192] | -
Enoylpimeloyl-[ACP] methyl ester reductase | Enoylpimeloyl-[acyl-carrier protein] methyl ester + H+ + NADPH => NADP+ + Pimeloyl-[acyl-carrier protein] methyl ester | cytosol | 1.3.1.10 | fabI [Z2512] | -
Pimeloyl-[ACP] methyl ester esterase | H2O + Pimeloyl-[acyl-carrier protein] methyl ester => Methanol + Pimeloyl-[acyl-carrier protein] | cytosol | 3.1.1.85 | bioH [Z4767] | -
3-methyl-2-oxobutanoate hydroxymethyltransferase | 3-Methyl-2-oxobutanoate + H2O + 5,10-Methylenetetrahydrofolate => 2-Dehydropantoate + 5,6,7,8-Tetrahydrofolate | cytosol | 2.1.2.11 | panB [Z0145] | -
2-dehydropantoate 2-reductase | 2-Dehydropantoate + H+ + NADPH => NADP+ + (R)-Pantoate | cytosol | 1.1.1.169 | apbA [Z0528] or ilvC [Z5285] | -
NAD diphosphatase | H2O + NAD+ => AMP + 2 H+ + NMN | cytosol | 3.6.1.22, 3.6.1.9 | yjaD [Z5571] or lig [Z3677] | -
Nicotinamide-nucleotide adenylyltransferase | ATP + H+ + NMN => NAD+ + Diphosphate | cytosol | 2.7.7.18, 2.7.7.1 | nadR [Z5991] or ybeN [Z0786] | -
Nicotinamide-nucleotide amidase | H2O + NMN => Ammonium + Nicotinate D-ribonucleotide | cytosol | 3.5.1.42 | - | -
NMN nucleosidase | H2O + NMN => H+ + Nicotinamide + Alpha-D-Ribose 5-phosphate | cytosol | 3.2.2.14 | - | -
Nicotinamidase | H2O + Nicotinamide => Nicotinate + Ammonium | cytosol | 3.5.1.19 | ydjB [Z2802] | -
Octanoate non-lipoylated apo domain ligase | ATP + H+ + Octanoate (n-C8:0) => AMP + Octanoate (protein bound) + Diphosphate | cytosol | - | Z5988 | -
NAD kinase | ATP + NAD+ => ADP + H+ + NADP+ | cytosol | 2.7.1.23 | yfjB [Z3908] | -
NAD nucleosidase | H2O + NAD+ => ADPribose + H+ + Nicotinamide | cytosol | 3.5.1.-, 3.2.2.5, 3.2.2.6 | - | -
NADP phosphatase | H2O + NADP+ => NAD+ + Phosphate | cytosol | 3.1.3.2, 3.1.3.-, 3.1.3.1 | - | -
NAD synthase (nh3) | ATP + Deamino-NAD+ + Ammonium => AMP + H+ + NAD+ + Diphosphate | cytosol | 6.3.5.1, 6.3.1.5 | nadE [Z2770] | -
Tyrosine lyase | S-Adenosyl-L-methionine + NADPH + L-Tyrosine => P-Cresol + 5'-Deoxyadenosine + Dehydroglycine + H+ + L-Methionine + NADP+ | cytosol | 4.1.99.19 | thiG [Z5565] | -
Biotin sulfoxide reductase | D-biotin d-sulfoxide + H+ + NADH => Biotin + H2O + NAD+ | cytosol | - | bisC [Z4976] | -
Nmn hydrolysis | H2O + NMN => Phosphate + N Ribosylnicotinamide | extracellular space | 3.1.3.5, 3.1.3.- | ygcM [Z4075] | -
Thiamine kinase | ATP + Thiamin => ADP + H+ + Thiamin monophosphate | cytosol | 2.7.1.89 | ycfN [Z1745] | -
Ribosylnicotinamide kinase | ATP + N Ribosylnicotinamide => ADP + H+ + NMN | cytosol | 2.7.1.22 | nadR [Z5991] | -
Biotin sulfoxide reductase | D-biotin d-sulfoxide + H+ + NADPH => Biotin + H2O + NADP+ | cytosol | 1.-.-.- | bisC [Z4976] | -